# fructose-bisphosphate aldolase (chloroplastic) (FBA1, UniProt Q9SJU4)

Organism: Arabidopsis thaliana
EC: 4.1.2.13

## Function
Fructose-bisphosphate aldolase catalyzes two reactions: the conversion of dihydroxyacetone phosphate into fructose 1,6-bisphosphate and the conversion of fructose 1,6-bisphosphate into fructose-6-phosphate. It requires magnesium ion as a cofactor. In Arabidopsis thaliana there exists two isozymes of this enzyme: one found in the cytosol (encoded by genes FBA4, FBA5, FBA6, FBA7, FBA8) and one found in the chloroplast (encoded by genes FBA1, FBA2, FBA3).

## Reactions catalysed
Dihydroxyacetone phosphate + D-Glyceraldehyde 3-phosphate <=> Fructose 1,6-bisphosphate
D-Glyceraldehyde 3-phosphate + Glycerone phosphate => Fructose 1,6-bisphosphate
Glycerone phosphate + D-Erythrose 4-phosphate => Sedoheptulose 1,7-bisphosphate